Pafah1b2 (MGI:MGI:108415)
Organism: Mus musculus
Type: Gene Ontology causal activity model

Annotated activities:
- Pafah1b2 acts causally upstream of or within spermatogenesis [PMID 12551946]
Other statements:
- Pafah1b2 (located in cytoplasm) [PMID 12551946]